# GABRA1
Type: protein
Organism: Homo sapiens
Identifier: P14867
Protein name: Gamma-aminobutyric acid receptor subunit alpha-1

Curated causal relations that act on it:
PCDH19 (Protocadherin-19) stabilizes GABRA1 by binding; target in GABA-A (a1-b1-g2) receptor.
  Evidence (PMID 29360992; Rattus norvegicus, pyramidal neuron): Here, we found that PCDH19 binds the alpha subunits of GABAAR and regulates its surface availability and currents in cultured hippocampal neurons. The PCDH19 gene (Xp22.1) encodes the cell-adhesion protein protocadherin-19 (PCDH19) and is responsible for a neurodevelopmental pathology characterized by female-limited epilepsy, cognitive impairment and autistic features, the pathogenic mechanisms of which remain to be elucidated. Here, we identified a new interaction between PCDH19 and GABAA receptor (GABAAR) alpha subunits in the rat brain. PCDH19 shRNA-mediated downregulation reduces GABAAR surface expression and affects the frequency and kinetics of miniature inhibitory postsynaptic currents (mIPSCs) in cultured hippocampal neurons.